# cstA to ysfE operon

Organism: Bacillus subtilis 168
Source: SubtiWiki

Genes in order:
1. cstA (BSU_28710): putative pyruvate transporter, carbon starvation-induced protein
2. ysfE (BSU_28700): unknown

Repressed by: ccpA
Sigma factor: sigA
